Organism: Streptococcus thermophilus CNRZ1066
Source: RegPrecise 3
Regulator type: RNA regulatory element
Size: 4 genes in 1 operons
Method: comparative genomics reconstruction; positions are relative to the first gene's start codon

Regulated operons:
- xpt-pbuX-pbuX-pbuX. Element: CAAACAATGAGAACA... at -346 (score 54.9). Genes: xpt (str1337): Xanthine phosphoribosyltransferase (EC 2.4.2.22); pbuX (str1339): Xanthine/uracil permease; pbuX (str1340): Xanthine/uracil permease; pbuX (str1341): Xanthine/uracil permease.

Regulon: Purine regulon
Biological process: Purine metabolism
Effector: Adenine; Guanine
Regulator family: RF00167
Regulog: Purine - Streptococcaceae
